Organism: Homo sapiens
Cofactors: Pyrroloquinoline quinone, 2 Copper
EC: 1.14.17.1

Function
Conversion of dopamine to noradrenaline.

Reactions catalysed
Dopamine + Ascorbic acid + Oxygen => Norepinephrine + Dehydroascorbic acid + Water

Enzyme or complex: Dopamine beta-hydroxylase (DBH, UniProt P09172)